LDHB
Type: protein
Organism: Homo sapiens
Identifier: P07195
Protein name: L-lactate dehydrogenase B chain

Curated causal relations that act on it:
SIRT5 (NAD-dependent protein deacylase sirtuin-5, mitochondrial) up-regulates the activity of LDHB by deacetylation at Lys329 (DTLWDIQkDLKDL).
  Evidence (PMID 34929314; Homo sapiens, colorectal cancer cell): In colorectal cancer, SIRT5 binds to lactate dehydrogenase B (LDHB) to deacetylate it at Lysine 329, thereby increasing its enzymatic activity.

AURKA (Aurora kinase A) up-regulates the activity of LDHB by phosphorylation at Ser162 (PKHRVIGsGCNLDSA).
  Evidence (PMID 31804482; Homo sapiens, HeLa cell): Aurora-A-mediated phosphorylation of LDHB serine 162 significantly increases its activity in reducing pyruvate to lactate, which efficiently promotes NAD+ regeneration, glycolytic flux, lactate production and bio-synthesis with glycolytic intermediates.

HIF-1 complex (complex: ARNT, HIF1A) up-regulates the quantity of LDHB by transcriptional regulation.
  Evidence (PMID 7673128; Homo sapiens): Deletional and mutational analysis of the function of mouse LDH-reporter fusion gene constructs in transient transfection assays defined three domains, between -41 and -84 base pairs upstream of the transcription initiation site, which were crucial for oxygen-regulated expression. The most important of these, although not capable of driving hypoxic induction in isolation, had the consensus of a hypoxia-inducible factor 1 (HIF-1) site, and cross-competed for the binding of HIF-1 with functionally active Epo and phosphoglycerate kinase-1 sequences